Reaction: O2 + 2-Oxoglutarate + 2,4-Dichlorophenoxyacetate <-> H2O + CO2 + Glyoxylate + Succinate + 2,4-Dichlorophenol (SABIO-RK)